MetaCyc pathway: methanogenesis from acetate

9 reactions in ModelSEED biochemistry, ordered through shared intermediates.

1. rxn00173 | acetyl-CoA:phosphate acetyltransferase | Phosphate + Acetyl-CoA <=> CoA + Acetylphosphate | EC 2.3.1.8; dG'0 2.9 +/- 0.2 kcal/mol (openTECR)
2. rxn00225 | ATP:acetate phosphotransferase | ATP + Acetate <=> ADP + Acetylphosphate | EC 2.7.2.1, 2.7.2.15; dG'0 3.2 +/- 0.4 kcal/mol (openTECR)
3. rxn17208 | carbon-monoxide dehydrogenase (ferredoxin) | H2O + CO + Oxidized-ferredoxins <=> CO2 + 3 H+ + Reduced-ferredoxins | EC 1.2.7.4
4. rxn19033 | acetyl-CoA:corrinoid protein O-acetyltransferase | Acetyl-CoA + Corrinoid-Fe-S-proteins <=> CoA + CO + Methylated-corrinoid-Fe-S-Proteins | EC 2.3.1.169
5. rxn23239 | 5-methyltetrahydrosarcinapterin:corrinoid/iron-sulfur protein Co-methyltransferase | tetrahydrosarcinapterin + Methylated-corrinoid-Fe-S-Proteins <=> 5-Methyl-H4SPT + Corrinoid-Fe-S-proteins | EC 2.1.1.245
6. rxn20216 | MTRMBARK-RXN.c | CoM + 5-Methyl-H4SPT => Methyl CoM + tetrahydrosarcinapterin | EC 2.1.1.-
7. rxn41845 | unnamed reaction | tetrahydrosarcinapterin + Methylated-corrinoid-Fe-S-Proteins <=> H+ + 5-Methyl-H4SPT + MTAC | EC 2.1.1.245
8. rxn46111 | unnamed reaction | Acetyl-CoA + 2 H+ + MTAC <=> CoA + CO + Methylated-corrinoid-Fe-S-Proteins | EC 2.3.1.169
9. rxn40505 | unnamed reaction | H2O + CO + 2 Oxidized-ferredoxins <=> CO2 + 3 H+ + 2 Reduced-ferredoxins | EC 1.2.7.4

Classes: Anaerobic Respiration; ; Generation of Precursor Metabolite and Energy

Contained in: superpathway of methanogenesis; Methanogenesis

Contains: acetate and ATP formation from acetyl-CoA I